Maltoporin (lamB, b4036, UniProt P02943); also called Lambda receptor protein, Maltose-inducible porin

Organism: Escherichia coli K-12 MG1655
Location: Cell outer membrane; Multi-pass membrane protein
General function: Involved in porin activity
Specific function: Involved in the transport of maltose and maltodextrins, indispensable for translocation of dextrins containing more than three glucosyl moieties. A hydrophobic path ("greasy slide") of aromatic residues serves to guide and select the sugars for transport through the channel. Also acts as a receptor for several bacteriophages including lambda

Metabolites
1,4-alpha-D-glucan; D-Glucose; D-Maltose; Maltohexaose; Maltopentaose; Maltotetraose; Maltotriose

Gene Ontology
Component: cell part; membrane
Function: cation transmembrane transporter activity; cation:sugar symporter activity; ion transmembrane transporter activity; solute:cation symporter activity; substrate-specific transmembrane transporter activity; sugar:hydrogen symporter activity; transmembrane transporter activity; transporter activity
Process: establishment of localization; transport

References
PMID 8265357, PMID 9278503, PMID 1702781, PMID 161974, PMID 6086106, PMID 8805519, PMID 16738553, PMID 6446717, PMID 2832377, PMID 3301537, PMID 7925308, PMID 1988451, PMID 7824948, PMID 16079137, PMID 11742115, PMID 9299337